# sorting nexin-9/18/33
KEGG ortholog K17923
Symbol: SNX9_18_33

[Pathways]
  Salmonella infection (map05132)

[Functional classification]
  KEGG Orthology (KO) > Brite Hierarchies > Protein families: genetic information processing > Membrane trafficking
  KEGG Orthology (KO) > Brite Hierarchies > Protein families: signaling and cellular processes > Domain-containing proteins not elsewhere classified
  Membrane trafficking > Endocytosis > Clathrin-mediated endocytosis > Other core components
  Membrane trafficking > Endocytosis > Macropinocytosis > Sorting nexins
  Domain-containing proteins not elsewhere classified > Phox homology (PX) domain-containing proteins > Sorting nexins

[Genes in model organisms]
  Homo sapiens (human): SNX18, SNX33, SNX9
  Mus musculus (house mouse): Snx18, Snx33, Snx9
  Drosophila melanogaster (fruit fly): SH3PX1
  Caenorhabditis elegans (nematode): lst-4
  Rattus norvegicus (rat): Snx18, Snx33, Snx9
  Danio rerio (zebrafish): snx33, snx9a, snx18b, snx9b, snx18a

[Cross-references]
  COG: COG5391

[References]
  Ma MP and Chircop M. SNX9, SNX18 and SNX33 are required for progression through and completion of mitosis. J Cell Sci 125:4372-82 (2012) doi:10.1242/jcs.105981
  Lundmark R and Carlsson SR. SNX9 - a prelude to vesicle release. J Cell Sci 122:5-11 (2009) doi:10.1242/jcs.037135
